Deoxy-5-methylcytidylate (cpd02204) in ModelSEED biochemistry

formula C10H14N3O7P, charge -2, mass 320.0; SMILES Cc1cn([C@H]2C[C@H](O)[C@@H](COP(=O)([O-])[O-])O2)c(=O)nc1N; InChIKey RGDVNLHBCKWZDA-XLPZGREQSA-L

Synonyms: 2'-deoxy-5-methyl-5'-O-phosphonatocytidine; 2'-deoxy-5-methyl-5'-cytidylate dianion; 2'-deoxy-5-methylcytidine 5'-phosphate; 2'-deoxy-5-methylcytidylate; 5-Methyldeoxycytidine 5'-phosphate; 5-methyldeoxycytidine 5'-phosphate

KEGG C03495; MetaCyc CPD-399; ChEBI 57886

Formed in:
- 5-10-Methylenetetrahydrofolate + dCMP => Dihydrofolate + Deoxy-5-methylcytidylate (rxn01224, EC 2.1.1.54)
- dCMP + METHYLENE-THF-GLU-N <=> Deoxy-5-methylcytidylate + DIHYDROFOLATE-GLU-N (rxn47912, EC 2.1.1.54)
Consumed in:
- ATP + Deoxy-5-methylcytidylate <=> ADP + 5-Methyldeoxycytidine diphosphate (rxn02957, EC 2.7.4.19)